Compound: Pentalenolactone E
KEGG compound C20398

[Properties]
* Formula: C15H18O4
* Exact mass: 262.1205
* Mol weight: 262.30

[Reactions]
* Pentalenolactone D + 2-Oxoglutarate + Oxygen <=> Pentalenolactone E + Succinate + CO2 + H2O (R10143, EC 1.14.11.36)
* Pentalenolactone E + 2-Oxoglutarate + Oxygen <=> Pentalenolactone F + Succinate + CO2 (R10144, EC 1.14.11.36)

[Classification]
* Lipids > PR  Prenol lipids > PR01 Isoprenoids > PR0103 C15 isoprenoids (sesquiterpenes) > PR010374 Pentalenane sesquiterpenoids

[Cross-references]
* PubChem: 163312136
